methanogenesis from methanethiol (MetaCyc pathway; reactions matched in BKMS-react)

- methylated-thiol-coenzyme M methyltransferase (EC 2.1.1.251): [methyl-Co(III) methanethiol-specific corrinoid protein] + coenzyme M = methyl-CoM + [Co(I) methanethiol-specific corrinoid protein] + H+
   note: natural substrates, protein
   ids: MetaCyc RXN-8126
- methylated-thiol-coenzyme M methyltransferase (EC 2.1.1.251): methanethiol + [Co(I) methanethiol-specific corrinoid protein] = [methyl-Co(III) methanethiol-specific corrinoid protein] + hydrosulfide
   note: natural substrates, protein
   ids: MetaCyc RXN-8128
Gene names in square brackets are Swiss-Prot proteins with that EC number.